A human disease entry

[Genes]
- COL11A2 (collagen type XI alpha 2 chain)
- ENPP1 (ectonucleotide pyrophosphatase/phosphodiesterase 1)
- COL6A1 (collagen type VI alpha 1 chain)
- TGFB3 (transforming growth factor beta 3)

The disease described above: Ossification of the posterior longitudinal ligament of spine
KEGG disease H00431
Category: Musculoskeletal disease

Ossification of the posterior longitudinal ligament of spine (OPLL) is an osteogenetic disorder of the spine found among Japanese and other East Asian populations. Ectopic bone formation in the posterior longitudinal ligaments causes myelopathy in patients with OPLL. Genetic linkage studies revealed genes encoding collagens, nucleotide pyrophosphatase, and TGF-beta3 in association with susceptibility to the disease.

[Classification]
- Human diseases in ICD-11 classification > 15 Diseases of the musculoskeletal system or connective tissue > Conditions associated with the spine > Degenerative condition of spine > FA83  Ossification of spinal ligaments

[Cross-references]
- ICD-11: FA83
- MeSH: D017887
- OMIM: 602475

[References]
- Koga H et al. Genetic mapping of ossification of the posterior longitudinal ligament of the spine. Am J Hum Genet 62:1460-7 (1998) PMID:9585596
- Maeda S et al. Gender-specific haplotype association of collagen alpha2 (XI) gene in ossification of the posterior longitudinal ligament of the spine. J Hum Genet 46:1-4 (2001) PMID:11289713 [COL11A2]
- Nakamura I et al. Association of the human NPPS gene with ossification of the posterior longitudinal ligament of the spine (OPLL). Hum Genet 104:492-7 (1999) PMID:10453738 [ENPP1]
- Tanaka T et al. Genomewide linkage and linkage disequilibrium analyses identify COL6A1, on chromosome 21, as the locus for ossification of the posterior longitudinal ligament of the spine. Am J Hum Genet 73:812-22 (2003) PMID:12958705 [COL6A1]
- Horikoshi T et al. A large-scale genetic association study of ossification of the posterior longitudinal ligament of the spine. Hum Genet 119:611-6 (2006) PMID:16609882 [TGFB3]
